Candidate Homo sapiens genes, from OCR of the figure and alias matching: STAT5A, JAK1, JAK3, STAT2, STAT1, STAT4, TYK2, CISH, STAT3, PDLIM5, JAK2, STAT6, STAT5B, MYC

Caption: Signaling cascade of JAK-STAT pathway. Binding of the ligand to cytokine receptor induces receptor dimerization and activation of receptor associated JAK kinase, which in turn phosphorylates STAT proteins. After forming a homodimer, STAT proteins translocate to the nucleus to control gene expression. Negative regulation of the JAK-STAT pathway is provided by phospho-tyrosine phosphatases (PTP), member for SOCS family proteins and PIAS proteins (shown in red).
Paper: Dysregulation of JAK-STAT pathway in hematological malignancies and JAK inhibitors for clinical application. Muhammad Furqan, et al. Biomark Res. 2013;1:5-5. PMC3776247, F1
Pathway figure: Signaling cascade of JAK-STAT pathway
